Biosynthesis of amicoumacins D, amicoumacins E, lipoamides D, lipoamides E and 1 more in Bacillus  subtilis  fmb60 (part 10 of 10)

Organism: Bacillus  subtilis  fmb60 (NCBI taxon 1423)
Biosynthetic class: NRPS, Type I; PKS, Type I
Locus: LYMC01000002.1. Evidence linking the locus to the compound: Heterologous expression [doi:10.3390/molecules26071892, PMID 33810551]
Annotation: completeness complete, quality high, entry pending.

The predicted BGCs had seq. similarity with the BGC of B. subtilis subsp. inaquosorum KCTC 13,429 (91%) and the biosynthetic genes of xenocoumcin (28%). GenBank = OEI73253.1 - OEI73267.1

Compounds
- amicoumacins D: C21H28N2O7, 420.1900 Da; SMILES O=C1OC(C(CC(C)C)NC(C(C(C(CC2)NC2=O)O)O)=O)CC3=C1C(O)=CC=C3; structure evidence: NMR [doi:10.3390/molecules26071892]
- amicoumacins E: C26H34N2O9, 518.2300 Da; SMILES O=C1OC(C(CC(C)C)NC(C(C(C2NC(C)C(OC(C)=O)(C)C23)OC3=O)O)=O)CC4=C1C(O)=CC=C4; structure evidence: NMR [doi:10.3390/molecules26071892]
- lipoamides D: C17H32N2O4, 328.2400 Da; SMILES OC(C(CC(N)=O)NC(CCCCCCCCC(C)CC)=O)=O; structure evidence: NMR [doi:10.3390/molecules26071892]
- lipoamides E: C16H30N2O4, 314.2200 Da; SMILES OC(C(CC(N)=O)NC(CCCCCCCC(C)CC)=O)=O; structure evidence: NMR [doi:10.3390/molecules26071892]
- lipoamides F: C18H34N2O4, 342.2500 Da; SMILES OC(C(CC(N)=O)NC(CCCCCCCCCC(C)CC)=O)=O; structure evidence: NMR [doi:10.3390/molecules26071892]

- BG616_18970 (OEI76165.1): glucose-1-phosphate thymidylyltransferase. predicted role: biosynthetic, additional; domains NTP_transf_3
- BG616_18975 (OEI76166.1): spore coat protein. predicted role: biosynthetic, additional; domains Glyco_tran_28_C
- BG616_18980 (OEI76167.1): spore coat protein
- BG616_18985 (OEI76168.1): spore coat protein
- BG616_18990 (OEI76169.1): spore coat protein
- BG616_18995 (OEI76170.1): UDP-4-amino-4, 6-dideoxy-N-acetyl-beta-L-altrosamine transaminase. predicted role: biosynthetic, additional; domain order Aminotran_1_2
- BG616_19000 (OEI76171.1): spore coat protein. predicted role: biosynthetic, additional; domains Capsule_synth
- BG616_19005 (OEI76172.1): glycosyl transferase. predicted role: biosynthetic, additional; domains Glycos_transf_2
- BG616_19010 (OEI76173.1): hypothetical protein
- BG616_19015 (OEI76174.1): spore coat protein GerQ
- BG616_19020 (OEI76175.1): hypothetical protein
- BG616_19025 (OEI76176.1): purine permease
- BG616_19030 (OEI76177.1): hypothetical protein
- BG616_19035 (OEI76701.1): aldehyde dehydrogenase. predicted role: biosynthetic, additional; domains Aldedh
- BG616_19040 (OEI76178.1): uracil-DNA glycosylase
- BG616_19045 (OEI76179.1): glycosyltransferase. predicted role: biosynthetic, additional; domains Glycos_transf_2
- BG616_19050 (OEI76180.1): hypothetical protein
- BG616_19055 (OEI76181.1): hypothetical protein
- BG616_19060 (OEI76182.1): DNA-binding protein. predicted role: regulatory
- BG616_19065 (OEI76183.1): bifunctional hydroxymethylpyrimidine kinase/phosphomethylpyrimidine kinase
- BG616_19070 (OEI76184.1): hypothetical protein
- BG616_19075 (OEI76185.1): sucrose-6-phosphate hydrolase
- BG616_19080 (OEI76186.1): PTS sucrose transporter subunit IIBC
- BG616_19085 (OEI76187.1): transporter
- BG616_19090 (OEI76188.1): levansucrase
- BG616_19095 (OEI76189.1): hypothetical protein
- BG616_19100 (OEI76190.1): peptidase S8. predicted role: biosynthetic, additional; domains Peptidase_S8
- BG616_19105 (OEI76191.1): hypothetical protein. predicted role: other
- BG616_19110 (OEI76192.1): NADPH-dependent oxidoreductase. predicted role: biosynthetic, additional; domains PF00881
- BG616_19115 (OEI76193.1): rod shape-determining protein RodA
- BG616_19120 (OEI76194.1): spore gernimation protein
- BG616_19125 (OEI76195.1): cytochrome aa3 quinol oxidase subunit IV
- BG616_19130 (OEI76196.1): cytochrome aa3 quinol oxidase subunit III
- BG616_19135 (OEI76197.1): cytochrome aa3 quinol oxidase subunit I
- BG616_19140 (OEI76198.1): cytochrome aa3 quinol oxidase subunit II
- BG616_19145 (OEI76702.1): hypothetical protein
- BG616_19150 (OEI76199.1): galactose-1-phosphate uridylyltransferase
- BG616_19155 (OEI76200.1): galactokinase
- BG616_19160 (OEI76201.1): hypothetical protein
- BG616_19165 (OEI76202.1): TetR family transcriptional regulator
- BG616_19170 (OEI76203.1): transcriptional regulator
- BG616_19175 (OEI76204.1): hypothetical protein
- BG616_19180 (OEI76205.1): cation acetate symporter
- BG616_19185 (OEI76206.1): hypothetical protein
- BG616_19190 (OEI76207.1): deferrochelatase
- BG616_19195 (OEI76208.1): peptidase M75
- BG616_19200 (OEI76209.1): iron transporter
- BG616_19205 (OEI76210.1): hypothetical protein
- BG616_19210 (OEI76211.1): thiamine-phosphate diphosphorylase. predicted role: biosynthetic, additional
- BG616_19215 (OEI76212.1): hydroxyethylthiazole kinase
- BG616_19220 (OEI76213.1): LysR family transcriptional regulator. predicted role: regulatory
- BG616_19225 (OEI76214.1): holin
- BG616_19230 (OEI76215.1): CidB/LrgB family autolysis modulator
- BG616_19235 (OEI76216.1): MFS transporter. predicted role: transport
- BG616_19240 (OEI76217.1): hypothetical protein
- BG616_19245: 50S rRNA methyltransferase
- BG616_19250 (OEI76218.1): hypothetical protein
- BG616_19255 (OEI76219.1): hypothetical protein
- BG616_19260 (OEI76220.1): hypothetical protein
- BG616_19265 (OEI76221.1): PTS system, cellobiose-specific IIC component
- BG616_19270 (OEI76222.1): hypothetical protein
- BG616_19275 (OEI76223.1): peptidase S8. predicted role: biosynthetic, additional; domains Peptidase_S8
- BG616_19280 (OEI76224.1): PTS sucrose transporter subunit IIBC
- BG616_19285 (OEI76225.1): levansucrase
- BG616_19290 (OEI76226.1): general stress protein A. predicted role: biosynthetic, additional; domains Glyco_transf_8
- BG616_19295 (OEI76227.1): hypothetical protein
- BG616_19300 (OEI76228.1): MarR family transcriptional regulator. predicted role: regulatory
- BG616_19305 (OEI76229.1): tyrosine--tRNA ligase
- BG616_19310 (OEI76230.1): aminopeptidase
- BG616_19315 (OEI76231.1): transcriptional regulator
- BG616_19320 (OEI76232.1): carboxymuconolactone decarboxylase
- BG616_19325 (OEI76233.1): MFS transporter. predicted role: transport
- BG616_19330 (OEI76234.1): GTP pyrophosphokinase
- BG616_19335 (OEI76235.1): 1,4-dihydroxy-2-naphthoate octaprenyltransferase. predicted role: biosynthetic, additional; domains ubiA
- BG616_19340 (OEI76236.1): hypothetical protein
- BG616_19345 (OEI76237.1): cytochrome C
- BG616_19350 (OEI76238.1): D-alanine--poly(phosphoribitol) ligase subunit 1. predicted role: biosynthetic, additional; domain order AMP-binding
- BG616_19355 (OEI76239.1): D-alanyl-lipoteichoic acid biosynthesis protein DltB
- BG616_19360 (OEI76240.1): D-alanine--poly(phosphoribitol) ligase subunit 2. predicted role: biosynthetic, additional; domain order PP-binding
- BG616_19365 (OEI76241.1): D-alanyl-lipoteichoic acid biosynthesis protein DltD
- BG616_19370 (OEI76242.1): short-chain dehydrogenase. predicted role: biosynthetic, additional; domain order PKS_KR
- BG616_19375 (OEI76243.1): branched chain amino acid aminotransferase. domain order Aminotran_4
- BG616_19380 (OEI76244.1): 6-phospho-beta-glucosidase
- BG616_19385 (OEI76245.1): PTS cellobiose transporter subunit IIA
- BG616_19390 (OEI76246.1): PTS system, cellobiose-specific IIC component
- BG616_19395 (OEI76247.1): PTS sugar transporter subunit IIB
- BG616_19400 (OEI76248.1): PTS fructose transporter subunit IIA
- BG616_19405 (OEI76703.1): hypothetical protein
- BG616_19410 (OEI76249.1): 3-methyladenine DNA glycosylase
- BG616_19415 (OEI76250.1): catalase
- BG616_19420 (OEI76251.1): MFS transporter
- BG616_19425 (OEI76252.1): hypothetical protein
- BG616_19430 (OEI76253.1): multidrug ABC transporter ATP-binding protein. predicted role: transport
- BG616_19435 (OEI76254.1): transcriptional regulator
- BG616_19440 (OEI76255.1): transcriptional regulator
- BG616_19445 (OEI76256.1): hypothetical protein
- BG616_19450 (OEI76257.1): RNA polymerase sigma factor SigY. predicted role: regulatory
- BG616_19455 (OEI76258.1): sulfonate ABC transporter substrate-binding protein
- BG616_19460 (OEI76259.1): NAD(P)H-hydrate dehydratase
- BG616_19465 (OEI76260.1): thiol reductant ABC exporter subunit CydC. predicted role: transport
- BG616_19470 (OEI76261.1): thiol reductant ABC exporter subunit CydD. predicted role: transport
- BG616_19475 (OEI76262.1): cytochrome d ubiquinol oxidase subunit 2
- BG616_19480 (OEI76263.1): cytochrome D ubiquinol oxidase subunit I
- BG616_19485 (OEI76264.1): malate permease
- BG616_19490 (OEI76265.1): peptidase
- BG616_19495 (OEI76266.1): hypothetical protein
- BG616_19500 (OEI76267.1): polysaccharide deacetylase
- BG616_19505 (OEI76268.1): sugar ABC transporter ATP-binding protein. predicted role: transport
- BG616_19510 (OEI76269.1): hypothetical protein
- BG616_19515 (OEI76270.1): aldehyde dehydrogenase. predicted role: biosynthetic, additional; domains Aldedh
- BG616_19520 (OEI76271.1): hypothetical protein
- BG616_19525 (OEI76704.1): DUF4352 domain-containing protein
- BG616_19530 (OEI76272.1): UDP-glucose 4-epimerase GalE. predicted role: biosynthetic, additional; domain order NAD_binding_4
- BG616_19535 (OEI76273.1): DUF1453 domain-containing protein
- BG616_19540 (OEI76274.1): histidine kinase. predicted role: regulatory
- BG616_19545 (OEI76275.1): DNA-binding response regulator. predicted role: regulatory
- BG616_19550 (OEI76276.1): peptidase T
- BG616_19555 (OEI76277.1): hypothetical protein
- BG616_19560 (OEI76278.1): hypothetical protein
- BG616_19565 (OEI76279.1): hypothetical protein
- BG616_19570 (OEI76705.1): 5-methyltetrahydropteroyltriglutamate-- homocysteine S-methyltransferase
- BG616_19575 (OEI76280.1): 5-methyltetrahydropteroyltriglutamate-- homocysteine methyltransferase
- BG616_19580 (OEI76281.1): 3-hydroxybutyrate dehydrogenase. predicted role: biosynthetic, additional; domain order PKS_KR
- BG616_19585 (OEI76282.1): succinyl-CoA--3-ketoacid-CoA transferase
- BG616_19590 (OEI76283.1): succinyl-CoA--3-ketoacid-CoA transferase
- BG616_19595 (OEI76284.1): transporter
- BG616_19600 (OEI76285.1): hypothetical protein
- BG616_19605 (OEI76286.1): 23S rRNA (guanine-N1)-methyltransferase
- BG616_19610 (OEI76287.1): short-chain dehydrogenase. predicted role: biosynthetic, additional; domain order PKS_KR
- BG616_19615 (OEI76288.1): nucleoside permease
- BG616_19620 (OEI76289.1): hypothetical protein
- BG616_19625 (OEI76290.1): hypothetical protein
- BG616_19630 (OEI76291.1): catalase HPII
- BG616_19635 (OEI76292.1): citrate transporter
- BG616_19640 (OEI76293.1): beta-glucanase
- BG616_19645 (OEI76294.1): transcription antiterminator LicT
- BG616_19650 (OEI76295.1): hypothetical protein
- BG616_19655 (OEI76296.1): MFS transporter. predicted role: transport
- BG616_19660 (OEI76297.1): RNA helicase. predicted role: other
- BG616_19665 (OEI76298.1): esterase
- BG616_19670 (OEI76299.1): hypothetical protein
- BG616_19675 (OEI76300.1): hypothetical protein
- BG616_19680: hypothetical protein
- BG616_19685 (OEI76706.1): hypothetical protein
- BG616_19690: hypothetical protein
- BG616_19695 (OEI76301.1): hypothetical protein
- BG616_19700 (OEI76302.1): hypothetical protein
- BG616_19705 (OEI76303.1): DNA-binding protein
- BG616_19710 (OEI76304.1): hypothetical protein
- BG616_19715 (OEI76305.1): DNA-binding protein
- BG616_19720 (OEI76306.1): hypothetical protein
- BG616_19725 (OEI76307.1): molybdenum metabolism regulator
- BG616_19730 (OEI76308.1): DNA-binding protein
- BG616_19735 (OEI76309.1): Wall-associated protein
- BG616_19740 (OEI76707.1): transporter. predicted role: transport
- BG616_19745 (OEI76310.1): 3-oxoacyl-ACP reductase. predicted role: biosynthetic, additional
- BG616_19750 (OEI76311.1): hypothetical protein
- BG616_19755 (OEI76312.1): universal stress protein
- BG616_19760 (OEI76313.1): 6-phospho-beta-glucosidase
- BG616_19765 (OEI76314.1): PTS beta-glucoside transporter subunit EIIBCA. predicted role: biosynthetic, additional
- BG616_19770 (OEI76315.1): hypothetical protein
- BG616_19775: DNA-binding protein
- BG616_19780 (OEI76316.1): hypothetical protein
- BG616_19785 (OEI76317.1): DUF5082 domain-containing protein
- BG616_19790 (OEI76318.1): endo-alpha-(1->5)-L-arabinanase
- BG616_19795: hypothetical protein
- BG616_19800 (OEI76319.1): transcriptional regulator
- BG616_19805 (OEI76320.1): histidine ammonia-lyase
- BG616_19810 (OEI76321.1): urocanate hydratase
- BG616_19815 (OEI76322.1): imidazolonepropionase
- BG616_19820 (OEI76323.1): formimidoylglutamase
- BG616_19825 (OEI76324.1): amino acid permease. predicted role: biosynthetic, additional
- deoA (BG616_19830, OEI76325.1): pyrimidine-nucleoside phosphorylase
- BG616_19835 (OEI76326.1): pyrimidine nucleoside transporter NupC
- BG616_19840 (OEI76327.1): deoxyribose-phosphate aldolase
- BG616_19845 (OEI76328.1): RNA polymerase subunit sigma-70
- BG616_19850: hypothetical protein
- BG616_19855 (OEI76329.1): ethanolamine utilization protein EutH
- BG616_19860 (OEI76330.1): hypothetical protein
- BG616_19865 (OEI76331.1): hydrolase. predicted role: biosynthetic, additional
- BG616_19870 (OEI76332.1): amino acid ABC transporter ATP-binding protein. predicted role: transport
- BG616_19875 (OEI76333.1): ABC transporter permease. predicted role: transport
- BG616_19880 (OEI76334.1): ABC transporter substrate-binding protein. predicted role: biosynthetic, additional
- BG616_19885 (OEI76335.1): GNAT family N-acetyltransferase
- BG616_19890 (OEI76336.1): nitrilotriacetate monooxygenase. predicted role: biosynthetic, additional
- BG616_19895 (OEI76337.1): hypothetical protein
- BG616_19900 (OEI76338.1): sugar-phosphatase. predicted role: biosynthetic, additional
- BG616_19905 (OEI76339.1): hypothetical protein
- BG616_19910 (OEI76340.1): hypothetical protein
- BG616_19915 (OEI76341.1): hypothetical protein
- BG616_19920 (OEI76342.1): hypothetical protein
- BG616_19925 (OEI76343.1): hypothetical protein
- BG616_19930 (OEI76344.1): iron(3+)-hydroxamate-binding protein yxeB. predicted role: transport
- BG616_19935 (OEI76345.1): hypothetical protein
- BG616_19940 (OEI76346.1): peptide ABC transporter permease. predicted role: transport
- BG616_19945 (OEI76347.1): bacitracin ABC transporter ATP-binding protein. predicted role: transport
- BG616_19950 (OEI76348.1): histidine kinase. predicted role: regulatory
- BG616_19955 (OEI76349.1): DNA-binding response regulator. predicted role: regulatory
- BG616_19960 (OEI76350.1): fructose-1,6-bisphosphate aldolase, class II
- BG616_19965 (OEI76351.1): isomerase
- BG616_19970 (OEI76352.1): protein iolH
- BG616_19975 (OEI76353.1): inositol 2-dehydrogenase. predicted role: biosynthetic, additional
- BG616_19980 (OEI76354.1): MFS transporter. predicted role: transport
- BG616_19985 (OEI76355.1): myo-inosose-2 dehydratase
- BG616_19990 (OEI76356.1): 3D-(3,5/4)-trihydroxycyclohexane-1,2-dione acylhydrolase (decyclizing). predicted role: biosynthetic, additional; domains TPP_enzyme_N, TPP_enzyme_C
- BG616_19995 (OEI76357.1): 5-dehydro-2-deoxygluconokinase. predicted role: biosynthetic, additional
- BG616_20000 (OEI76358.1): 5-deoxy-glucuronate isomerase
- BG616_20005 (OEI76359.1): methylmalonate-semialdehyde dehydrogenase (acylating). predicted role: biosynthetic, additional; domains Aldedh
- BG616_20010 (OEI76360.1): DeoR family transcriptional regulator
- BG616_20015 (OEI76361.1): oxidoreductase. predicted role: biosynthetic, additional
- BG616_20020 (OEI76362.1): hypothetical protein
- BG616_20025 (OEI76363.1): hypothetical protein
- BG616_20030 (OEI76364.1): hypothetical protein
- BG616_20035 (OEI76365.1): hypothetical protein
- BG616_20040 (OEI76708.1): RNA-binding protein
- BG616_20045 (OEI76366.1): hypothetical protein
- BG616_20050 (OEI76367.1): metabolite transporter CsbC. predicted role: transport
- BG616_20055 (OEI76368.1): molecular chaperone HtpG
- BG616_20060 (OEI76369.1): hypothetical protein
- BG616_20065 (OEI76370.1): short-chain dehydrogenase. predicted role: biosynthetic, additional; domain order PKS_KR
- BG616_20070 (OEI76371.1): TetR family transcriptional regulator. predicted role: regulatory
- BG616_20075 (OEI76372.1): aldehyde dehydrogenase. predicted role: biosynthetic, additional; domains Aldedh
- BG616_20080 (OEI76373.1): hypothetical protein
- BG616_20085 (OEI76374.1): hypothetical protein
- BG616_20090 (OEI76375.1): hypothetical protein
- BG616_20095 (OEI76376.1): hypothetical protein
- BG616_20100 (OEI76377.1): hypothetical protein
- BG616_20105 (OEI76378.1): quercetin 2,3-dioxygenase
- BG616_20110 (OEI76379.1): TetR family transcriptional regulator. predicted role: regulatory
- BG616_20115 (OEI76380.1): oxidoreductase. predicted role: biosynthetic, additional; domain order PKS_KR
- BG616_20120 (OEI76381.1): MarR family transcriptional regulator. predicted role: regulatory
- BG616_20125 (OEI76382.1): hypothetical protein
- BG616_20130 (OEI76383.1): hypothetical protein
- BG616_20135 (OEI76384.1): DUF1433 domain-containing protein
- BG616_20140 (OEI76385.1): DUF1433 domain-containing protein
- BG616_20145 (OEI76386.1): lipase
- BG616_20150 (OEI76387.1): hypothetical protein
- BG616_20155 (OEI76388.1): Na+/H+ antiporter
- BG616_20160 (OEI76389.1): general stress protein
- BG616_20165 (OEI76709.1): glycerate kinase
- BG616_20170 (OEI76390.1): GntR family transcriptional regulator. predicted role: regulatory
- BG616_20175 (OEI76391.1): gluconokinase. predicted role: biosynthetic, additional
- BG616_20180 (OEI76392.1): gluconate permease
- BG616_20185 (OEI76393.1): phosphogluconate dehydrogenase (NADP(+)-dependent, decarboxylating). predicted role: biosynthetic, additional
- BG616_20190 (OEI76394.1): peroxiredoxin. predicted role: biosynthetic, additional
- BG616_20195 (OEI76395.1): alkyl hydroperoxide reductase subunit F. predicted role: biosynthetic, additional; domains Pyr_redox_2
- BG616_20200 (OEI76396.1): hypothetical protein
- BG616_20205 (OEI76397.1): hypothetical protein
- BG616_20210 (OEI76398.1): fructose 1,6-bisphosphatase
- BG616_20215 (OEI76399.1): hypothetical protein
- BG616_20220 (OEI76400.1): hypothetical protein
- BG616_20225 (OEI76401.1): hypothetical protein
- BG616_20230 (OEI76402.1): 23S rRNA (pseudouridine(1915)-N(3))-methyltransferase RlmH
- BG616_20235 (OEI76403.1): CxxH/CxxC protein
- BG616_20240: hypothetical protein
- BG616_20245 (OEI76404.1): formaldehyde dehydrogenase, glutathione-independent. predicted role: biosynthetic, additional; domains ADH_N, ADH_zinc_N
- BG616_20250 (OEI76405.1): hypothetical protein
- BG616_20255 (OEI76406.1): DUF2651 domain-containing protein
- BG616_20260 (OEI76407.1): hypothetical protein
- BG616_20265 (OEI76408.1): hypothetical protein
- BG616_20270: GNAT family N-acetyltransferase
- BG616_20275 (OEI76409.1): aspartate phosphatase
- BG616_20280 (OEI76410.1): phosphatase
- BG616_20285 (OEI76411.1): arginase
- BG616_20290 (OEI76412.1): amino acid permease. predicted role: biosynthetic, additional
- BG616_20295 (OEI76413.1): ornithine--oxo-acid transaminase. predicted role: biosynthetic, additional; domain order Aminotran_3
- BG616_20300 (OEI76414.1): sigma-54-dependent Fis family transcriptional regulator. predicted role: regulatory
- BG616_20305 (OEI76415.1): two-component sensor histidine kinase. predicted role: regulatory
- BG616_20310 (OEI76416.1): DNA-binding response regulator. predicted role: regulatory
- BG616_20315 (OEI76417.1): peptidase
- BG616_20320 (OEI76418.1): peptidase
- BG616_20325: hypothetical protein
- BG616_20330 (OEI76419.1): serine protease
- BG616_20335 (OEI76420.1): metallohydrolase
- BG616_20340 (OEI76421.1): transcriptional regulator
- BG616_20345 (OEI76710.1): hypothetical protein
- BG616_20350 (OEI76422.1): PAS domain-containing sensor histidine kinase. predicted role: regulatory
- BG616_20355 (OEI76711.1): DNA-binding response regulator. predicted role: regulatory
- BG616_20380 (OEI76423.1): adenylosuccinate synthase
- BG616_20385 (OEI76424.1): hypothetical protein
- BG616_20390 (OEI76425.1): replicative DNA helicase
- BG616_20395 (OEI76426.1): hypothetical protein
- BG616_20400 (OEI76427.1): hypothetical protein
- BG616_20405 (OEI76428.1): hypothetical protein
- BG616_20410 (OEI76429.1): YycC family protein
- BG616_20415: transporter
- BG616_20420 (OEI76430.1): mannosyltransferase
- BG616_20425 (OEI76431.1): 50S ribosomal protein L9
- BG616_20430 (OEI76432.1): hypothetical protein
- BG616_20435 (OEI76433.1): hypothetical protein
- BG616_20440 (OEI76434.1): hypothetical protein
- BG616_20445 (OEI76435.1): spore coat protein
- BG616_20450 (OEI76436.1): ArsR family transcriptional regulator. predicted role: regulatory
- BG616_20455 (OEI76437.1): manganese-dependent inorganic pyrophosphatase
- BG616_20460 (OEI76438.1): hypothetical protein
- BG616_20465 (OEI76439.1): hypothetical protein
- BG616_20470 (OEI76440.1): MFS transporter. predicted role: transport
- BG616_20475 (OEI76441.1): MerR family transcriptional regulator. predicted role: regulatory
- BG616_20480 (OEI76442.1): hypothetical protein
- BG616_20485 (OEI76443.1): DUF4440 domain-containing protein
- BG616_20490 (OEI76444.1): hypothetical protein. predicted role: other
- BG616_20495 (OEI76712.1): MFS transporter. predicted role: transport
- BG616_20500 (OEI76445.1): LysR family transcriptional regulator. predicted role: regulatory
- BG616_20505 (OEI76446.1): GNAT family N-acetyltransferase
- BG616_20510 (OEI76447.1): DUF2798 domain-containing protein
- BG616_20515 (OEI76448.1): hypothetical protein. predicted role: biosynthetic, additional
- BG616_20520 (OEI76449.1): MarR family transcriptional regulator. predicted role: regulatory
- BG616_20525 (OEI76450.1): GNAT family N-acetyltransferase
- BG616_20530 (OEI76451.1): hypothetical protein
- BG616_20535 (OEI76452.1): GNAT family N-acetyltransferase
- BG616_20540 (OEI76453.1): hypothetical protein. predicted role: other
- BG616_20545 (OEI76454.1): hypothetical protein
- BG616_20550: hypothetical protein
- BG616_20555 (OEI76713.1): transcriptional regulator. predicted role: regulatory
- BG616_20560 (OEI76455.1): transporter. predicted role: transport
- BG616_20565 (OEI76456.1): hypothetical protein
- BG616_20570 (OEI76457.1): hypothetical protein. predicted role: biosynthetic, additional; domains Abi
- BG616_20575 (OEI76458.1): MFS transporter. predicted role: transport
- BG616_20580 (OEI76459.1): acetyltransferase. predicted role: biosynthetic, additional; domains Mac
- BG616_20585 (OEI76460.1): hypothetical protein
- BG616_20590 (OEI76461.1): catabolite control protein B. predicted role: regulatory
- BG616_20595 (OEI76462.1): exodeoxyribonuclease III
- BG616_20600 (OEI76463.1): 30S ribosomal protein S18
- BG616_20605 (OEI76464.1): single-stranded DNA-binding protein
- BG616_20610 (OEI76465.1): 30S ribosomal protein S6
- BG616_20615 (OEI76466.1): redox-regulated ATPase YchF
- BG616_20620 (OEI76467.1): oxidoreductase. predicted role: biosynthetic, additional
- BG616_20625 (OEI76468.1): DUF951 domain-containing protein
- BG616_20630 (OEI76469.1): hypothetical protein
- BG616_20635 (OEI76470.1): spore protease YyaC
- BG616_20640 (OEI76471.1): chromosome partitioning protein ParB
- BG616_20645 (OEI76472.1): sporulation initiation inhibitor Soj. predicted role: other
- BG616_20650 (OEI76473.1): hypothetical protein
- BG616_20655 (OEI76474.1): nucleoid occlusion protein
- BG616_20660 (OEI76475.1): 16S rRNA (guanine(527)-N(7))-methyltransferase
- BG616_20665 (OEI76476.1): tRNA uridine-5-carboxymethylaminomethyl(34) synthesis enzyme MnmG
- BG616_20670 (OEI76477.1): tRNA uridine-5-carboxymethylaminomethyl(34) synthesis GTPase MnmE. predicted role: other
- BG616_20675 (OEI76478.1): protein jag
- BG616_20680 (OEI76479.1): OxaA precursor
- BG616_20685 (OEI76480.1): ribonuclease P protein component
- BG616_20690 (OEI76481.1): 50S ribosomal protein L34
- BG616_20695 (OEI76482.1): chromosomal replication initiation protein DnaA
- BG616_20700 (OEI76483.1): DNA polymerase III subunit beta
- BG616_20705 (OEI76484.1): hypothetical protein
- BG616_20710 (OEI76485.1): DNA replication/repair protein RecF
- BG616_20715 (OEI76486.1): DUF370 domain-containing protein
- BG616_20720 (OEI76487.1): DNA gyrase subunit B
- BG616_20725 (OEI76488.1): DNA gyrase subunit A
- BG616_20755 (OEI76489.1): hypothetical protein
- BG616_20760 (OEI76490.1): IMP dehydrogenase
- BG616_20765 (OEI76491.1): D-alanyl-D-alanine carboxypeptidase
- BG616_20770 (OEI76492.1): pyridoxal biosynthesis lyase PdxS
- BG616_20775 (OEI76493.1): glutamine amidotransferase subunit PdxT
- BG616_20780 (OEI76494.1): serine--tRNA ligase. predicted role: other
- BG616_20790 (OEI76495.1): deoxycytidine kinase
- BG616_20795 (OEI76496.1): deoxyguanosine kinase
- BG616_20800 (OEI76497.1): spore gernimation protein
- BG616_20805 (OEI76498.1): isochorismatase. predicted role: biosynthetic, additional
- BG616_20810 (OEI76499.1): tRNA-specific adenosine deaminase. predicted role: biosynthetic, additional
- BG616_20820 (OEI76500.1): DNA polymerase III subunit gamma/tau
- BG616_20825 (OEI76501.1): YbaB/EbfC family nucleoid-associated protein
- BG616_20830 (OEI76502.1): recombination protein RecR
- BG616_20835 (OEI76503.1): hypothetical protein
- BG616_20840 (OEI76504.1): transcriptional regulator
- BG616_20870 (OEI76505.1): sigma factor G inhibitor Gin
- BG616_20875 (OEI76506.1): protein xpaC
- BG616_20880 (OEI76507.1): tellurite resistance protein TelA
- BG616_20885 (OEI76508.1): hypothetical protein. predicted role: biosynthetic, additional; domain order Aminotran_1_2
- BG616_20890 (OEI76509.1): dTMP kinase
- BG616_20895 (OEI76510.1): hypothetical protein
- BG616_20900 (OEI76511.1): hypothetical protein
- BG616_20905 (OEI76512.1): DNA polymerase III subunit delta'
- BG616_20910 (OEI76513.1): stage 0 sporulation protein
- BG616_20915 (OEI76514.1): DNA replication initiation control protein YabA
- BG616_20920 (OEI76515.1): hypothetical protein
- BG616_20925 (OEI76516.1): hypothetical protein
- BG616_20930 (OEI76517.1): 16S rRNA (cytidine(1402)-2'-O)-methyltransferase. predicted role: biosynthetic, additional; domains TP_methylase
- BG616_20935 (OEI76518.1): transition state regulator Abh
- BG616_20940 (OEI76519.1): methionine--tRNA ligase
- BG616_20945 (OEI76520.1): hydrolase TatD
- BG616_20950 (OEI76521.1): hypothetical protein
- BG616_20955 (OEI76522.1): ribonuclease M5
- BG616_20960 (OEI76523.1): 16S rRNA (adenine(1518)-N(6)/adenine(1519)-N(6))- dimethyltransferase
- BG616_20965 (OEI76524.1): sporulation peptidase YabG
- BG616_20970 (OEI76525.1): ABC transporter permease
- BG616_20975 (OEI76526.1): protein sspF
- BG616_20980 (OEI76527.1): 4-(cytidine 5'-diphospho)-2-C-methyl-D-erythritol kinase
- BG616_20985 (OEI76528.1): pur operon repressor
- BG616_20990 (OEI76529.1): reactive intermediate/imine deaminase
- BG616_20995 (OEI76530.1): septation protein SpoVG
- BG616_21000 (OEI76531.1): hypothetical protein
- BG616_21005 (OEI76532.1): UDP-N-acetylglucosamine diphosphorylase/glucosamine-1-phosphate N-acetyltransferase. predicted role: biosynthetic, additional; domains NTP_transf_3
- BG616_21010 (OEI76533.1): ribose-phosphate pyrophosphokinase
- BG616_21015 (OEI76534.1): 50S ribosomal protein L25/general stress protein Ctc
- BG616_21020 (OEI76535.1): aminoacyl-tRNA hydrolase
- BG616_21025 (OEI76536.1): peptide ABC transporter permease
- BG616_21030 (OEI76537.1): transcription-repair coupling factor
- BG616_21035 (OEI76538.1): stage V sporulation protein T
- BG616_21040 (OEI76539.1): hypothetical protein. predicted role: biosynthetic, additional; domains Polysacc_synt
- BG616_21045 (OEI76540.1): MazG family protein. predicted role: biosynthetic, additional; domains TP_methylase
- BG616_21050 (OEI76541.1): hypothetical protein
- BG616_21055 (OEI76542.1): sporulation protein YabP
- BG616_21060 (OEI76543.1): spore cortex biosynthesis protein YabQ
- BG616_21065 (OEI76544.1): cell division protein DIVIC
- BG616_21070 (OEI76545.1): RNA-binding protein S1
- BG616_21085 (OEI76546.1): stage II sporulation protein E
- BG616_21090 (OEI76547.1): hypothetical protein
- BG616_21095: serine/threonine protein kinase. predicted role: biosynthetic, additional; domains Pkinase
- BG616_21100 (OEI76548.1): tRNA lysidine(34) synthetase TilS
- BG616_21105 (OEI76714.1): hypoxanthine phosphoribosyltransferase
- BG616_21110 (OEI76549.1): cell division protein FtsH
- BG616_21115 (OEI76550.1): pantothenate kinase
- BG616_21120 (OEI76551.1): Hsp33 family molecular chaperone
- BG616_21125 (OEI76552.1): peptidylprolyl isomerase
- BG616_21130 (OEI76553.1): cysteine synthase A. predicted role: biosynthetic, additional; domains PALP
- BG616_21135 (OEI76715.1): aminodeoxychorismate synthase component I. predicted role: biosynthetic, additional
- BG616_21140 (OEI76554.1): aminodeoxychorismate/anthranilate synthase component II. predicted role: biosynthetic, additional
- BG616_21145 (OEI76555.1): 4-amino-4-deoxychorismate lyase. domain order Aminotran_4
- BG616_21150 (OEI76556.1): dihydropteroate synthase
- BG616_21155 (OEI76557.1): dihydroneopterin aldolase
- BG616_21160 (OEI76558.1): 2-amino-4-hydroxy-6- hydroxymethyldihydropteridine diphosphokinase
- BG616_21165 (OEI76559.1): transcriptional regulator. predicted role: other
- BG616_21170 (OEI76560.1): tRNA dihydrouridine synthase DusB
- BG616_21175 (OEI76561.1): lysine--tRNA ligase

References: doi:10.3390/molecules26071892, PMID 33810551